auts2a (ZFIN:ZDB-GENE-030616-571)
Organism: Danio rerio
Type: Gene Ontology causal activity model

Annotated activities:
- auts2a acts causally upstream of or within forebrain neuron development [mutant phenotype: PMID 23332918]
- auts2a acts causally upstream of or within embryonic viscerocranium morphogenesis [mutant phenotype: PMID 23332918]
- auts2a acts causally upstream of or within neuron cellular homeostasis [mutant phenotype: PMID 23349641]
- auts2a acts causally upstream of or within chordate embryonic development [mutant phenotype: PMID 23349641]